Bile acid feedback inhibition of bile acid synthesis
Bile Acid Signaling in Metabolic Disease and Drug Therapy. Tiangang Li, et al. Pharmacol Rev. 2014 Oct;66(4):948-983. PMC4180336, F5

Mechanisms of bile acid feedback inhibition of bile acid synthesis. Bile acid–activated signaling inhibits CYP7A1 and CYP8B1 and therefore reduces hepatic bile acid synthesis. The bile acid response element (BARE) located in the CYP7A1 gene promoter contains AGGTCA-like direct repeats. HNF4α and LRH1 bind to the BARE and stimulate CYP7A1 gene transcription. In hepatocytes, bile acids activate FXR, which induces the repressor SHP. SHP interacts with and represses the transactivating action of HNF4α and LRH, a process that involves the recruitment of corepressor complex and chromatin remodeling enzymes (indicated as pathway 1). In the intestine, bile acid–activated FXR induces FGF15 (FGF19 in humans), which binds and activates FGFR4 on the hepatocytes. FGFR4 activates intracellular signaling pathways, such as ERK, protein kinase Cζ (PKCζ), and c-Jun N-terminal kinase (JNK), which leads to the repression of CYP7A1 gene transcription (indicated in pathway 2).

Automatic matches of the figure's words to Homo sapiens gene names (unchecked): FGF19, HNF4A, CYP8B1, FGFR4
